RHEA:11856: 1D-myo-inositol 1,4,5,6-tetrakisphosphate + ATP = 1D-myo-inositol 1,3,4,5,6-pentakisphosphate + ADP + H(+)

Left side:
- 1D-myo-inositol 1,4,5,6-tetrakisphosphate [1D-myo-inositol 1,4,5,6-tetrakisphosphate(8−)]: CHEBI:57627; formula C6H8O18P4, charge -8; SMILES O=P([O-])([O-])O[C@@H]1[C@@H](OP(=O)([O-])[O-])[C@H](OP(=O)([O-])[O-])[C@@H](O)[C@@H](O)[C@H]1OP(=O)([O-])[O-]
- ATP [ATP(4−)]: CHEBI:30616; formula C10H12N5O13P3, charge -4; SMILES Nc1ncnc2c1ncn2[C@@H]1O[C@H](COP(=O)([O-])OP(=O)([O-])OP(=O)([O-])[O-])[C@@H](O)[C@H]1O
Right side:
- 1D-myo-inositol 1,3,4,5,6-pentakisphosphate [myo-inositol 1,3,4,5,6-pentakisphosphate(10−)]: CHEBI:57733; formula C6H7O21P5, charge -10; SMILES O=P([O-])([O-])O[C@@H]1[C@@H](OP(=O)([O-])[O-])[C@H](OP(=O)([O-])[O-])[C@H](O)[C@H](OP(=O)([O-])[O-])[C@H]1OP(=O)([O-])[O-]
- ADP [ADP(3−)]: CHEBI:456216; formula C10H12N5O10P2, charge -3; SMILES Nc1ncnc2c1ncn2[C@@H]1O[C@H](COP(=O)([O-])OP(=O)([O-])[O-])[C@@H](O)[C@H]1O
- H(+) [hydron]: CHEBI:15378; formula H, charge 1; SMILES [H+]
Reaction SMILES (left to right): O=P([O-])([O-])O[C@@H]1[C@@H](OP(=O)([O-])[O-])[C@H](OP(=O)([O-])[O-])[C@@H](O)[C@@H](O)[C@H]1OP(=O)([O-])[O-].NC1=NC=NC2=C1N=CN2[C@@H]1O[C@H](COP(=O)([O-])OP(=O)([O-])OP(=O)([O-])[O-])[C@@H](O)[C@H]1O>>O=P([O-])([O-])O[C@@H]1[C@@H](OP(=O)([O-])[O-])[C@H](OP(=O)([O-])[O-])[C@H](O)[C@H](OP(=O)([O-])[O-])[C@H]1OP(=O)([O-])[O-].NC1=NC=NC2=C1N=CN2[C@@H]1O[C@H](COP(=O)([O-])OP(=O)([O-])[O-])[C@@H](O)[C@H]1O.[H+]
Status: approved, chemically balanced.
Gene Ontology function: GO:0000824 inositol-1,4,5,6-tetrakisphosphate 3-kinase activity
Cross-references: Reactome R-HSA-1855185.4; MetaCyc RXN-7162; KEGG R05801
Comment: RHEA:11856 part of RHEA:32359

Enzymes curated in Swiss-Prot (5 proteins, 5 organisms):
- Rattus norvegicus (Rat): Ipmk, Inositol polyphosphate multikinase (Q99NI4; experimental; PMID:15528195)
- Saccharomyces cerevisiae (strain ATCC 204508 / S288c) (Baker's yeast): ARG82, Inositol polyphosphate multikinase (P07250; physiological direction left-to-right; experimental; PMID:10683435, PMID:10720331)
- Homo sapiens (Human): IPMK, Inositol polyphosphate multikinase (Q8NFU5; by similarity)
- Mus musculus (Mouse): Ipmk, Inositol polyphosphate multikinase (Q7TT16; by similarity)
- Schizosaccharomyces pombe (strain 972 / ATCC 24843) (Fission yeast): arg82, Inositol polyphosphate multikinase (Q9US14; physiological direction left-to-right; curator inference; PMID:9794810)

Literature: PMID:10574768, PMID:12226109, PMID:15531582, PMID:10720331, PMID:12027805
